An enzyme

Reaction
  (1) 3-deacetyl-3-(1-hydroxyethyl)bacteriochlorophyllide a + NAD+ = bacteriochlorophyllide a + NADH + H+
  (2) 3-devinyl-3-(1-hydroxyethyl)chlorophyllide a + NAD+ = 3-acetyl-3-devinylchlorophyllide a + NADH + H+

Reactions in KEGG
  3-Hydroxyethylbacteriochlorophyllide a + NAD+ <=> Bacteriochlorophyllide a + NADH + H+ (R09055)

Substrates
  3-deacetyl-3-(1-hydroxyethyl)bacteriochlorophyllide a; NAD+; 3-devinyl-3-(1-hydroxyethyl)chlorophyllide a

Products
  bacteriochlorophyllide a; NADH; H+; 3-acetyl-3-devinylchlorophyllide a

Pathways
  Porphyrin metabolism (map00860)
  Biosynthesis of secondary metabolites (map01110)

Name of this enzyme: bacteriochlorophyllide a dehydrogenase
EC 1.1.1.396
Class: Oxidoreductases > Acting on the CH-OH group of donors > With NAD+ or NADP+ as acceptor
Systematic name: 3-deacetyl-3-(1-hydroxyethyl)bacteriochlorophyllide-a:NAD+ oxidoreductase (bacteriochlorophyllide a-forming)
Also called: bchC (gene name)

Comment
  The enzyme, together with EC 1.3.7.15, chlorophyllide-a reductase, and EC 4.2.1.165, chlorophyllide-a 31-hydratase, is involved in the conversion of chlorophyllide a to bacteriochlorophyllide a. The enzymes can act in multiple orders, resulting in the formation of different intermediates, but the final product of the cumulative action of the three enzymes is always bacteriochlorophyllide a. The enzyme oxidizes a hydroxyl group on ring A, converting it to an oxo group.

Orthologs
  bacteriochlorophyllide a dehydrogenase (bchC, K11337)

History
  EC 1.1.1.396 created 2016

References
  Wellington CL and Beatty JT. Promoter mapping and nucleotide sequence of the bchC bacteriochlorophyll biosynthesis gene from Rhodobacter capsulatus. Gene 83:251-61 (1989) PMID:2555268
  McGlynn P and Hunter CN. Genetic analysis of the bchC and bchA genes of Rhodobacter sphaeroides. Mol Gen Genet 236:227-34 (1993) PMID:8437569
  Lange C et al. Broadened Substrate Specificity of 3-Hydroxyethyl Bacteriochlorophyllide a Dehydrogenase (BchC) Indicates a New Route for the Biosynthesis of Bacteriochlorophyll a. J Biol Chem 290:19697-709 (2015) PMID:26088139
